[(pF)Phe4]N/OFQ-(1-13)-NH2
Type: peptide

Targets:
- NOP receptor [OPRL1] (agonist; pEC50 10.1; human; PMID 15743186)
- NOP receptor [OPRL1] (agonist, full agonist; pKi 10.8-11.3; human; PMID 12070757, 15743186)